EC 3.4.11.18: methionyl aminopeptidase (BRENDA) (part 2 of 13)
Reaction: release of N-terminal amino acids, preferentially methionine, from peptides and arylamides
Inhibitors (-) in Homo sapiens: 3-(((2-((2-(bis(1-methylethyl)amino)ethyl)amino)phenyl)sulfonyl)amino)-5,6,7,8-tetrahydronaphthalene-2-carboxylic acid 50% inhibition of enzyme at 0.000031 mM, 50% inhibition of proliferation of HT-1080 cells at 0.00064 mM [Sheppard 2006]; 3-(((2-((2-(diethylamino)ethyl)amino)phenyl)sulfonyl)amino)-5,6,7,8-tetrahydronaphthalene-2-carboxylic acid 50% inhibition of enzyme at 0.000031 mM, 50% inhibition of proliferation of HT-1080 cells at 0.00054 mM [Sheppard 2006]; 3-(((2-((2-(diethylamino)ethyl)carbamoyl)phenyl)sulfonyl)amino)-5,6,7,8-tetrahydronaphthalene-2-carboxylic acid 50% inhibition of enzyme at 0.000031 mM, 50% inhibition of proliferation of HT-1080 cells at 0.00052 mM [Sheppard 2006]; 3-(((2-((2-(dimethylamino)ethyl)amino)phenyl)sulfonyl)amino)-5,6,7,8-tetrahydronaphthalene-2-carboxylic acid 50% inhibition of enzyme at 0.000048 mM, 50% inhibition of proliferation of HT-1080 cells at 0.0013 mM [Sheppard 2006]; 3-(((2-((2-(dimethylamino)ethyl)sulfanyl)-4-fluorophenyl)sulfonyl)amino)-5,6,7,8-tetrahydronaphthalene-2-carboxylic acid 50% inhibition of enzyme at 0.000030 mM, 50% inhibition of proliferation of HT-1080 cells at 0.0007 mM [Sheppard 2006]; 3-(((2-((2-pyridin-2-ylethyl)amino)phenyl)sulfonyl)amino)-5,6,7,8-tetrahydronaphthalene-2-carboxylic acid 50% inhibition of enzyme at 0.000053 mM, 50% inhibition of proliferation of HT-1080 cells at 0.0020 mM [Sheppard 2006]; 3-(((2-((2-pyridin-4-ylethyl)amino)phenyl)sulfonyl)amino)-5,6,7,8-tetrahydronaphthalene-2-carboxylic acid 50% inhibition of enzyme at 0.000016 mM, 50% inhibition of proliferation of HT-1080 cells at 0.0085 mM [Sheppard 2006]; 3-(((2-((2-pyrrolidin-1-ylethyl)amino)phenyl)sulfonyl)amino)-5,6,7,8-tetrahydronaphthalene-2-carboxylic acid 50% inhibition of enzyme at 0.000069 mM, 50% inhibition of proliferation of HT-1080 cells at 0.0022 mM [Sheppard 2006]; 3-(((2-((2-pyrrolidin-2-ylethyl)amino)phenyl)sulfonyl)amino)-5,6,7,8-tetrahydronaphthalene-2-carboxylic acid 50% inhibition of enzyme at 0.000022 mM, 50% inhibition of proliferation of HT-1080 cells at 0.00014 mM [Sheppard 2006]; 3-(((2-((3-((2-hydroxyethyl)amino)propyl)amino)phenyl)sulfonyl)amino)-5,6,7,8-tetrahydronaphthalene-2-carboxylic acid 50% inhibition of enzyme at 0.000015 mM, 50% inhibition of proliferation of HT-1080 cells at 0.00028 mM [Sheppard 2006]; 3-(((2-((3-((2-tert-butoxy-2-oxoethyl)amino)propyl)amino)phenyl)sulfonyl)amino)-5,6,7,8-tetrahydronaphthalene-2-carboxylic acid 50% inhibition of enzyme at 0.00011 mM, 50% inhibition of proliferation of HT-1080 cells at 0.0043 mM [Sheppard 2006]
Inhibitors (-) in Homo sapiens: 3-(((2-((3-((tert-butoxycarbonyl)amino)propyl)amino)phenyl)sulfonyl)amino)-5,6,7,8-tetrahydronaphthalene-2-carboxylic acid 50% inhibition of enzyme at 0.000077 mM, 50% inhibition of proliferation of HT-1080 cells at 0.0049 mM [Sheppard 2006]; 3-(((2-((3-(1,4'-bipiperidin-1'-yl)propyl)amino)phenyl)sulfonyl)amino)-5,6,7,8-tetrahydronaphthalene-2-carboxylic acid 50% inhibition of enzyme at 0.000058 mM, 50% inhibition of proliferation of HT-1080 cells at 0.0011 mM [Sheppard 2006]; 3-(((2-((3-(1-methylpyrrolidin-2-yl)propyl)amino)phenyl)sulfonyl)amino)-5,6,7,8-tetrahydronaphthalene-2-carboxylic acid 50% inhibition of enzyme at 0.000017 mM, 50% inhibition of proliferation of HT-1080 cells at 0.000096 mM [Sheppard 2006]; 3-(((2-((3-(4-methylpiperazin-1-yl)propyl)amino)phenyl)sulfonyl)amino)-5,6,7,8-tetrahydronaphthalene-2-carboxylic acid 50% inhibition of enzyme at 0.000026 mM, 50% inhibition of proliferation of HT-1080 cells at 0.00041 mM [Sheppard 2006]; 3-(((2-((3-(bis(1-methylethyl)amino)propyl)amino)phenyl)sulfonyl)amino)-5,6,7,8-tetrahydronaphthalene-2-carboxylic acid 50% inhibition of enzyme at 0.000052 mM, 50% inhibition of proliferation of HT-1080 cells at 0.00029 mM [Sheppard 2006]; 3-(((2-((3-(bis(2-hydroxyethyl)amino)propyl)amino)phenyl)sulfonyl)amino)-5,6,7,8-tetrahydronaphthalene-2-carboxylic acid 50% inhibition of enzyme at 0.000026 mM, 50% inhibition of proliferation of HT-1080 cells at 0.001 mM [Sheppard 2006]; 3-(((2-((3-(diethylamino)-1-methylpropyl)carbamoyl)-4-fluorophenyl)sulfonyl)amino)-5,6,7,8-tetrahydronaphthalene-2-carboxylic acid 50% inhibition of enzyme at 0.000067 mM, 50% inhibition of proliferation of HT-1080 cells at 0.00012 mM [Sheppard 2006]; 3-(((2-((3-(diethylamino)-1-methylpropyl)carbamoyl)phenyl)sulfonyl)amino)-5,6,7,8-tetrahydronaphthalene-2-carboxylic acid 50% inhibition of enzyme at 0.000017 mM, 50% inhibition of proliferation of HT-1080 cells at 0.0026 mM [Sheppard 2006]; 3-(((2-((3-(diethylamino)propyl)amino)-4-methylphenyl)sulfonyl)amino)-5,6,7,8-tetrahydronaphthalene-2-carboxylic acid 50% inhibition of enzyme at 0.00015 mM, 50% inhibition of proliferation of HT-1080 cells at 0.0021 mM [Sheppard 2006]; 3-(((2-((3-(diethylamino)propyl)amino)-5-(trifluoromethyl)phenyl)sulfonyl)amino)-5,6,7,8-tetrahydronaphthalene-2-carboxylic acid 50% inhibition of enzyme at 0.00069 mM, 50% inhibition of proliferation of HT-1080 cells at 0.100 mM [Sheppard 2006]; 3-(((2-((3-(diethylamino)propyl)amino)-5-methylphenyl)sulfonyl)amino)-5,6,7,8-tetrahydronaphthalene-2-carboxylic acid 50% inhibition of enzyme at 0.000066 mM, 50% inhibition of proliferation of HT-1080 cells at 0.00066 mM [Sheppard 2006]
Inhibitors (-) in Homo sapiens: 3-(((2-((3-(diethylamino)propyl)amino)-6-fluorophenyl)sulfonyl)amino)-5,6,7,8-tetrahydronaphthalene-2-carboxylic acid 50% inhibition of enzyme at 0.000019 mM, 50% inhibition of proliferation of HT-1080 cells at 0.014 mM; 50% inhibition of enzyme at 0.00018 mM, 50% inhibition of proliferation of HT-1080 cells at 0.0083 mM [Sheppard 2006]; 3-(((2-((3-(diethylamino)propyl)amino)phenyl)sulfonyl)amino)-5,6,7,8-tetrahydronaphthalene-2-carboxylic acid 50% inhibition of enzyme at 0.000025 mM, 50% inhibition of proliferation of HT-1080 cells at 0.0014 mM [Sheppard 2006]; 3-(((2-((3-(diethylamino)propyl)carbamoyl)phenyl)sulfonyl)amino)-5,6,7,8-tetrahydronaphthalene-2-carboxylic acid 50% inhibition of enzyme at 0.000025 mM, 50% inhibition of proliferation of HT-1080 cells at 0.00055 mM [Sheppard 2006]; 3-(((2-((3-(dimethylamino)-2,2-dimethylpropyl)amino)phenyl)sulfonyl)amino)-5,6,7,8-tetrahydronaphthalene-2-carboxylic acid 50% inhibition of enzyme at 0.000018 mM, 50% inhibition of proliferation of HT-1080 cells at 0.00061 mM [Sheppard 2006]; 3-(((2-((3-(dimethylamino)propyl)amino)phenyl)sulfonyl)amino)-5,6,7,8-tetrahydronaphthalene-2-carboxylic acid 50% inhibition of enzyme at 0.000014 mM, 50% inhibition of proliferation of HT-1080 cells at 0.00019 mM [Sheppard 2006]; 3-(((2-((3-(ethylamino)propyl)amino)phenyl)sulfonyl)amino)-5,6,7,8-tetrahydronaphthalene-2-carboxylic acid 50% inhibition of enzyme at 0.000012 mM, 50% inhibition of proliferation of HT-1080 cells at 0.00011 mM [Sheppard 2006]; 3-(((2-((3-aminopropyl)amino)phenyl)sulfonyl)amino)-5,6,7,8-tetrahydronaphthalene-2-carboxylic acid 50% inhibition of enzyme at 0.000013 mM, 50% inhibition of proliferation of HT-1080 cells at 0.00016 mM [Sheppard 2006]; 3-(((2-((3-morpholin-4-ylpropyl)amino)phenyl)sulfonyl)amino)-5,6,7,8-tetrahydronaphthalene-2-carboxylic acid 50% inhibition of enzyme at 0.000022 mM, 50% inhibition of proliferation of HT-1080 cells at 0.00032 mM [Sheppard 2006]; 3-(((2-((3-piperazin-1-ylpropyl)amino)phenyl)sulfonyl)amino)-5,6,7,8-tetrahydronaphthalene-2-carboxylic acid 50% inhibition of enzyme at 0.000020 mM, 50% inhibition of proliferation of HT-1080 cells at 0.00051 mM [Sheppard 2006]; 3-(((2-((3-pyrrolidin-1-ylpropyl)amino)phenyl)sulfonyl)amino)-5,6,7,8-tetrahydronaphthalene-2-carboxylic acid 50% inhibition of enzyme at 0.000017 mM, 50% inhibition of proliferation of HT-1080 cells at 0.000085 mM [Sheppard 2006]; 3-(((2-((4-(diethylamino)-1-methylbutyl)amino)phenyl)sulfonyl)amino)-5,6,7,8-tetrahydronaphthalene-2-carboxylic acid 50% inhibition of enzyme at 0.00013 mM, 50% inhibition of proliferation of HT-1080 cells at 0.00021 mM [Sheppard 2006]
Inhibitors (-) in Homo sapiens: 3-(((2-((4-(dimethylamino)butyl)amino)phenyl)sulfonyl)amino)-5,6,7,8-tetrahydronaphthalene-2-carboxylic acid 50% inhibition of enzyme at 0.000012 mM, 50% inhibition of proliferation of HT-1080 cells at 0.00046 mM [Sheppard 2006]; 3-(((2-((piperidin-3-ylmethyl)amino)phenyl)sulfonyl)amino)-5,6,7,8-tetrahydronaphthalene-2-carboxylic acid 50% inhibition of enzyme at 0.000035 mM, 50% inhibition of proliferation of HT-1080 cells at 0.00029 mM [Sheppard 2006]; 3-(((2-((piperidin-4-ylmethyl)amino)phenyl)sulfonyl)amino)-5,6,7,8-tetrahydronaphthalene-2-carboxylic acid 50% inhibition of enzyme at 0.000017 mM, 50% inhibition of proliferation of HT-1080 cells at 0.00046 mM [Sheppard 2006]; 3-(((2-((pyridin-4-ylmethyl)amino)phenyl)sulfonyl)amino)-5,6,7,8-tetrahydronaphthalene-2-carboxylic acid 50% inhibition of enzyme at 0.000035 mM, 50% inhibition of proliferation of HT-1080 cells at 0.017 mM [Sheppard 2006]; 3-(((2-((pyrrolidin-3-ylmethyl)amino)phenyl)sulfonyl)amino)-5,6,7,8-tetrahydronaphthalene-2-carboxylic acid 50% inhibition of enzyme at 0.000034 mM, 50% inhibition of proliferation of HT-1080 cells at 0.00038 mM [Sheppard 2006]; 3-(((2-(3,3,4,5,5-pentamethylpiperazin-1-yl)phenyl)sulfonyl)amino)-5,6,7,8-tetrahydronaphthalene-2-carboxylic acid 50% inhibition of enzyme at 0.000091 mM, 50% inhibition of proliferation of HT-1080 cells at 0.015 mM [Sheppard 2006]; 3-(((2-(3-(diethylamino)propoxy)phenyl)sulfonyl)amino)-5,6,7,8-tetrahydronaphthalene-2-carboxylic acid 50% inhibition of enzyme at 0.000018 mM, 50% inhibition of proliferation of HT-1080 cells at 0.0062 mM [Sheppard 2006]; 3-(((2-(3-(diethylamino)propyl)-4-fluorophenyl)sulfonyl)amino)-5,6,7,8-tetrahydronaphthalene-2-carboxylic acid 50% inhibition of enzyme at 0.000017 mM, 50% inhibition of proliferation of HT-1080 cells at 0.000024 mM [Sheppard 2006]; 3-(((2-(3-(diethylamino)propyl)phenyl)sulfonyl)amino)-5,6,7,8-tetrahydronaphthalene-2-carboxylic acid 50% inhibition of enzyme at 0.000009 mM, 50% inhibition of proliferation of HT-1080 cells at 0.000073 mM [Sheppard 2006]; 3-(((2-(3-(dimethylamino)propyl)phenyl)sulfonyl)amino)-5,6,7,8-tetrahydronaphthalene-2-carboxylic acid 50% inhibition of enzyme at 0.000010 mM, 50% inhibition of proliferation of HT-1080 cells at 0.000035 mM [Sheppard 2006]; 3-(((2-(4-(diethylamino)butyl)phenyl)sulfonyl)amino)-5,6,7,8-tetrahydronaphthalene-2-carboxylic acid 50% inhibition of enzyme at 0.000019 mM, 50% inhibition of proliferation of HT-1080 cells at 0.000068 mM [Sheppard 2006]
Inhibitors (-) in Homo sapiens: 3-(((2-(4-benzylpiperazin-1-yl)phenyl)sulfonyl)amino)-5,6,7,8-tetrahydronaphthalene-2-carboxylic acid 50% inhibition of enzyme at 0.000020 mM, 50% inhibition of proliferation of HT-1080 cells at 0.0016 mM [Sheppard 2006]; 3-(((2-(5-(diethylamino)pentyl)phenyl)sulfonyl)amino)-5,6,7,8-tetrahydronaphthalene-2-carboxylic acid 50% inhibition of enzyme at 0.000045 mM, 50% inhibition of proliferation of HT-1080 cells at 0.00035mM [Sheppard 2006]; 3-(((2-aminophenyl)sulfonyl)amino)-5,6,7,8-tetrahydronaphthalene-2-carboxylic acid 50% inhibition of enzyme at 0.000013 mM, 50% inhibition of proliferation of HT-1080 cells at 0.0062 mM [Sheppard 2006]; 3-(((3-chloro-2-((3-(diethylamino)propyl)amino)phenyl)sulfonyl)amino)-5,6,7,8-tetrahydronaphthalene-2-carboxylic acid 50% inhibition of enzyme at 0.000015 mM, 50% inhibition of proliferation of HT-1080 cells at 0.00037 mM [Sheppard 2006]; 3-(((4-chloro-2-((3-(diethylamino)propyl)amino)-5-fluorophenyl)sulfonyl)amino)-5,6,7,8-tetrahydronaphthalene-2-carboxylic acid 50% inhibition of enzyme at 0.00079 mM, 50% inhibition of proliferation of HT-1080 cells at 0.013 mM [Sheppard 2006]; 3-(((4-chloro-2-((3-(diethylamino)propyl)amino)phenyl)sulfonyl)amino)-5,6,7,8-tetrahydronaphthalene-2-carboxylic acid 50% inhibition of enzyme at 0.00011 mM, 50% inhibition of proliferation of HT-1080 cells at 0.0031 mM [Sheppard 2006]; 3-(((5-chloro-2-((3-(diethylamino)propyl)amino)phenyl)sulfonyl)amino)-5,6,7,8-tetrahydronaphthalene-2-carboxylic acid 50% inhibition of enzyme at 0.000056 mM, 50% inhibition of proliferation of HT-1080 cells at 0.010 mM [Sheppard 2006]; 3-((phenylsulfonyl)amino)-5,6,7,8-tetrahydronaphthalene-2-carboxylic acid 50% inhibition of enzyme at 0.000010 mM, 50% inhibition of proliferation of HT-1080 cells at 0.0024 mM [Sheppard 2006]; 5-methyl-2-((phenylsulfonyl)amino)benzoic acid 50% inhibition of enzyme at 0.0014 mM, 50% inhibition of proliferation of HT-1080 cells at 0.0072 mM [Sheppard 2006]; PPI-2458 (irreversible) [Bernier 2004]; TNP-470 [Bernier 2004, Lu 2006, Addlagatta 2006, Xiao 2010, Hou 2011]; bengamide A (nonselective inhibitor for both MetAP1 and MetAP2; nonselective inhibitor for both MetAP1 and MetAP2) [Hu 2007a]; bengamide B (nonselective inhibitor for both MetAP1 and MetAP2; nonselective inhibitor for both MetAP1 and MetAP2) [Hu 2007a]; bengamide G (nonselective inhibitor for both MetAP1 and MetAP2; nonselective inhibitor for both MetAP1 and MetAP2) [Hu 2007a]; bengamide L (nonselective inhibitor for both MetAP1 and MetAP2; nonselective inhibitor for both MetAP1 and MetAP2) [Hu 2007a]
Inhibitors (-) in Homo sapiens: bengamide M (nonselective inhibitor for both MetAP1 and MetAP2; nonselective inhibitor for both MetAP1 and MetAP2) [Hu 2007a]; bengamide N (nonselective inhibitor for both MetAP1 and MetAP2; nonselective inhibitor for both MetAP1 and MetAP2) [Hu 2007a]; bengamide O (nonselective inhibitor for both MetAP1 and MetAP2; nonselective inhibitor for both MetAP1 and MetAP2) [Hu 2007a]; fumagillin (MetAP2-specific inhibitor) [Hu 2007a]; IV-43 (MetAP1-specific inhibitor) [Hu 2007a]; LAF 389 (nonselective inhibitor for both MetAP1 and MetAP2; nonselective inhibitor for both MetAP1 and MetAP2) [Hu 2007a]; ovalicin (MetAP2-specific inhibitor) [Hu 2007a]; TNP-470 (MetAP2-specific inhibitor) [Hu 2007a]; fumagillin (irreversible inhibition) [Kass 2007]; 1-(5-chloro-6-methyl-2-pyridin-2-ylpyrimidin-4-yl)-4-(2,4-dichlorobenzyl)-1,4-diazepane [Hu 2006a]; 5-chloro-4-methyl-2-pyridin-2-yl-6-pyrrolidin-1-ylpyrimidine [Hu 2006a]; 5-chloro-6-methyl-N-(2-phenylethyl)-2-pyridin-2-ylpyrimidin-4-amine [Hu 2006a]; 5-chloro-N,6-dimethyl-N-(2-phenylethyl)-2-pyridin-2-ylpyrimidin-4-amine [Hu 2006a]; fumagillin (selectively inhibits MetAP2) [Upadhya 2006]; Co2+ (inhibitory at 0.1 mM) [Hu 2007b]; (8S)-2-[[(4-fluorophenyl)sulfonyl]amino]-8-methyl-5,6,7,8-tetrahydronaphthalene-1-carboxylic acid [Kawai 2006]; 2-[(2,1,3-benzothiadiazol-4-ylsulfonyl)amino]-5-bromobenzoic acid [Kawai 2006]; 2-[(phenylsulfonyl)amino]-5-propylbenzoic acid [Kawai 2006]; 2-[[(4-chlorophenyl)sulfonyl]amino]-5-methylbenzoic acid [Kawai 2006]; 2-[[(4-fluorophenyl)sulfonyl]amino]-5,6,7,8-tetrahydronaphthalene-1-carboxylic acid [Kawai 2006]; 2-[[(4-fluorophenyl)sulfonyl]amino]-8-methyl-5,6-dihydronaphthalene-1-carboxylic acid [Kawai 2006]; 3,5-dimethyl-2-[(phenylsulfonyl)amino]benzoic acid [Kawai 2006]; 3-[(phenylsulfonyl)amino]-5,6,7,8-tetrahydronaphthalene-2-carboxylic acid [Kawai 2006]; 3-[(phenylsulfonyl)amino]naphthalene-2-carboxylic acid [Kawai 2006]; 3-[[(4-fluorophenyl)sulfonyl]amino]naphthalene-2-carboxylic acid [Kawai 2006]; 5-bromo-2-[[(4-chlorophenyl)sulfonyl]amino]benzoic acid [Kawai 2006]; 5-butyl-2-[(phenylsulfonyl)amino]benzoic acid [Kawai 2006]; 5-ethyl-2-[(phenylsulfonyl)amino]benzoic acid [Kawai 2006]; 5-methyl-2-[(phenylsulfonyl)amino]benzoic acid [Kawai 2006]; 5-[(2E)-hepta-2,6-dien-4-yn-1-ylidene]pyrimidine-2,4,6(1H,3H,5H)-trione [Haldar 2008]; bengamide A (nonspecific, reversible inhibitor of MetAP-1 and MetAP-2; nonspecific, reversible inhibitor of MetAP-1 and MetAP-2) [Hannig 2007b]
Inhibitors (-) in Homo sapiens: IV-43 (reversible MetAP-1 inhibitor) [Hannig 2007b]; TNP-470 (selective covalent MetAP-2 inhibitor) [Hannig 2007b]; (3E)-3-(furan-2-ylmethylidene)-5-(hydroxymethyl)-1-methoxy-6-[2-methyl-3-(3-methylbut-2-en-1-yl)oxiran-2-yl]bicyclo[3.1.0]hexan-2-one (no activity at 0.1 mM) [Lu 2006]; 1-methoxy-5-(methoxymethyl)-6-[2-methyl-3-(3-methylbut-2-en-1-yl)oxiran-2-yl]bicyclo[3.1.0]hexan-2-one (no activity at 0.1 mM) [Lu 2006]; 2-(5-methoxy-6-[2-methyl-3-((3-methylbut-2-en-1-yl)oxiran-2-yl]-4-oxobicyclo[3.1.0]hex-1-yl)methyl)-1H-isoindole-1,3(2H)-dione (no activity at 0.1 mM) [Lu 2006]; 5-(hydroxymethyl)-1-methoxy-6-[2-methyl-3-(3-methylbut-2-en-1-yl)oxiran-2-yl]bicyclo[3.1.0]hexan-2-ol (no activity at 0.1 mM) [Lu 2006]; 5-methoxy-6-[2-methyl-3-(3-methylbut-2-en-1-yl)oxiran-2-yl]-4-oxobicyclo[3.1.0]hexane-1-carbaldehyde [Lu 2006]; 6-(1,5-dimethylhex-4-en-1-yl)-5-(hydroxymethyl)-1-methoxybicyclo[3.1.0]hexan-2-one [Lu 2006]; 6-[(1E)-1,5-dimethylhexa-1,4-dien-1-yl]-5-(hydroxymethyl)-1-methoxybicyclo[3.1.0]hexan-2-one [Lu 2006]; ethyl (6E)-8-[(2R,3R)-3-[(1S,5S)-5-(hydroxymethyl)-1-methoxy-2-oxobicyclo[3.1.0]hex-6-yl]-3-methyloxiran-2-yl]oct-6-enoate (no activity at 0.1 mM) [Lu 2006]; fumagalone [Lu 2006]; fumarranol (selective inhibitor) [Lu 2006]; 1-phenyl-2,4-dithiobiuret [Marino 2007]; 2-ethyl-1-phenyl-2-isodithiobiuret [Marino 2007]; 3-(anilino)-5-(3-methyl-2-butenylthio)-1,2,4-triazole [Marino 2007]; 3-(N-methyl-anilino)-5-benzylthio-1,2,4-triazole [Marino 2007]; 3-anilino-5-(3-methyl-butylthio)-methylthio-1,2,4-triazole [Marino 2007]; 3-anilino-5-benzylthio-1,2,4-triazole [Marino 2007]; 3-anilino-5-benzylthio-1-(methyl-ethyl-ether)-1,2,4-triazole [Marino 2007]; 3-anilino-5-benzylthio-1-methyl-1,2,4-triazole [Marino 2007]; 3-anilino-5-benzylthio-2-(methyl-ethyl-ether)-1,2,4-triazole [Marino 2007]; 3-anilino-5-benzylthio-2-methyl-1,2,4-triazole [Marino 2007]; 3-anilino-5-mercapto-1,2,4-triazole [Marino 2007]; 3-anilino-5-methylthio-1,2,4-triazole [Marino 2007]; 3-[2-(isopropyl)-anilino]-5-(furan-2-ylmethylthio)-1,2,4-triazole [Marino 2007]; 3-[2-(isopropyl)-anilino]-5-(furan-3-ylmethylthio)-1,2,4-triazole [Marino 2007]; 3-[2-(isopropyl)-anilino]-5-(thiophen-2-ylmethylthio)-1,2,4-triazole [Marino 2007]; 5-(benzylsulfanyl)-N-(2-methylphenyl)-4H-1,2,4-triazol-3-amine [Marino 2007]; 5-(benzylsulfanyl)-N-(3,4-dimethoxyphenyl)-4H-1,2,4-triazol-3-amine [Marino 2007]; 5-(benzylsulfanyl)-N-(4-chlorophenyl)-4H-1,2,4-triazol-3-amine [Marino 2007]
Inhibitors (-) in Homo sapiens: 5-(benzylsulfanyl)-N-(4-methoxyphenyl)-4H-1,2,4-triazol-3-amine [Marino 2007]; 5-(benzylsulfanyl)-N-(4-methylphenyl)-4H-1,2,4-triazol-3-amine [Marino 2007]; 5-(benzylsulfanyl)-N-biphenyl-2-yl-4H-1,2,4-triazol-3-amine [Marino 2007]; 5-[(3-methylbut-2-en-1-yl)sulfanyl]-N-(2-methylphenyl)-4H-1,2,4-triazol-3-amine [Marino 2007]; 5-[(cyclohexylmethyl)sulfanyl]-N-(2-methylphenyl)-4H-1,2,4-triazol-3-amine [Marino 2007]; 5-[(cyclohexylmethyl)sulfanyl]-N-(3,4-dimethoxyphenyl)-4H-1,2,4-triazol-3-amine [Marino 2007]; 5-[(cyclohexylmethyl)sulfanyl]-N-(4-methoxyphenyl)-4H-1,2,4-triazol-3-amine [Marino 2007]; 5-[(cyclohexylmethyl)sulfanyl]-N-(4-methylphenyl)-4H-1,2,4-triazol-3-amine [Marino 2007]; 5-[[(2-methyl-2,5-dihydro-1,3-thiazol-4-yl)methyl]sulfanyl]-N-(4-methylphenyl)-4H-1,2,4-triazol-3-amine [Marino 2007]; 5-[[(5-methylisoxazol-3-yl)methyl]sulfanyl]-N-(2-methylphenyl)-4H-1,2,4-triazol-3-amine [Marino 2007]; 5-[[(5-methylisoxazol-3-yl)methyl]sulfanyl]-N-(4-methylphenyl)-4H-1,2,4-triazol-3-amine [Marino 2007]; 5-[[2-(2-fluorophenyl)ethyl]sulfanyl]-N-(2-methylphenyl)-4H-1,2,4-triazol-3-amine [Marino 2007]; 5-[[2-(2-fluorophenyl)ethyl]sulfanyl]-N-(4-methoxyphenyl)-4H-1,2,4-triazol-3-amine [Marino 2007]; 5-[[2-(2-fluorophenyl)ethyl]sulfanyl]-N-(4-methylphenyl)-4H-1,2,4-triazol-3-amine [Marino 2007]; 5-[[2-(2-methoxyphenyl)ethyl]sulfanyl]-N-(2-methylphenyl)-4H-1,2,4-triazol-3-amine [Marino 2007]; 5-[[2-(2-methoxyphenyl)ethyl]sulfanyl]-N-(4-methylphenyl)-4H-1,2,4-triazol-3-amine [Marino 2007]; 5-[[2-(3,4-difluorophenyl)ethyl]sulfanyl]-N-(2-methylphenyl)-4H-1,2,4-triazol-3-amine [Marino 2007]; 5-[[2-(3,4-difluorophenyl)ethyl]sulfanyl]-N-(3,4-dimethoxyphenyl)-4H-1,2,4-triazol-3-amine [Marino 2007]; 5-[[2-(3,4-difluorophenyl)ethyl]sulfanyl]-N-(4-methoxyphenyl)-4H-1,2,4-triazol-3-amine [Marino 2007]; 5-[[2-(3,4-difluorophenyl)ethyl]sulfanyl]-N-(4-methylphenyl)-4H-1,2,4-triazol-3-amine [Marino 2007]; methyl 4-([5-[(3-methylbut-2-en-1-yl)sulfanyl]-4H-1,2,4-triazol-3-yl]amino)benzoate [Marino 2007]; methyl 4-([5-[(cyclohexylmethyl)sulfanyl]-4H-1,2,4-triazol-3-yl]amino)benzoate [Marino 2007]; methyl 4-([5-[(pyridin-2-ylmethyl)sulfanyl]-4H-1,2,4-triazol-3-yl]amino)benzoate [Marino 2007]; methyl 4-([5-[(pyridin-4-ylmethyl)sulfanyl]-4H-1,2,4-triazol-3-yl]amino)benzoate [Marino 2007]; methyl 4-[(5-[[(2-methyl-1,3-thiazolidin-4-yl)methyl]sulfanyl]-4H-1,2,4-triazol-3-yl)amino]benzoate [Marino 2007]; methyl 4-[(5-[[(5-methylisoxazol-3-yl)methyl]sulfanyl]-4H-1,2,4-triazol-3-yl)amino]benzoate [Marino 2007]
Inhibitors (-) in Homo sapiens: methyl 4-[(5-[[2-(2-fluorophenyl)ethyl]sulfanyl]-4H-1,2,4-triazol-3-yl)amino]benzoate [Marino 2007]; methyl 4-[(5-[[2-(2-methoxyphenyl)ethyl]sulfanyl]-4H-1,2,4-triazol-3-yl)amino]benzoate [Marino 2007]; methyl 4-[(5-[[2-(2-methylphenyl)ethyl]sulfanyl]-4H-1,2,4-triazol-3-yl)amino]benzoate [Marino 2007]; methyl 4-[(5-[[2-(3,4-difluorophenyl)ethyl]sulfanyl]-4H-1,2,4-triazol-3-yl)amino]benzoate [Marino 2007]; methyl 4-[[5-(benzylsulfanyl)-4H-1,2,4-triazol-3-yl]amino]benzoate [Marino 2007]; N-(2-methylphenyl)-5-[(pyridin-4-ylmethyl)sulfanyl]-4H-1,2,4-triazol-3-amine [Marino 2007]; N-(2-methylphenyl)-5-[[(2-methyl-1,3-thiazolidin-4-yl)methyl]sulfanyl]-4H-1,2,4-triazol-3-amine [Marino 2007]; N-(2-methylphenyl)-5-[[2-(2-methylphenyl)ethyl]sulfanyl]-4H-1,2,4-triazol-3-amine [Marino 2007]; N-(3,4-dimethoxyphenyl)-5-[(3-methylbut-2-en-1-yl)sulfanyl]-4H-1,2,4-triazol-3-amine [Marino 2007]; N-(3,4-dimethoxyphenyl)-5-[(pyridin-2-ylmethyl)sulfanyl]-4H-1,2,4-triazol-3-amine [Marino 2007]; N-(3,4-dimethoxyphenyl)-5-[(pyridin-4-ylmethyl)sulfanyl]-4H-1,2,4-triazol-3-amine [Marino 2007]; N-(3,4-dimethoxyphenyl)-5-[[(2-methyl-1,3-thiazolidin-4-yl)methyl]sulfanyl]-4H-1,2,4-triazol-3-amine [Marino 2007]; N-(3,4-dimethoxyphenyl)-5-[[(5-methylisoxazol-3-yl)methyl]sulfanyl]-4H-1,2,4-triazol-3-amine [Marino 2007]; N-(3,4-dimethoxyphenyl)-5-[[2-(2-fluorophenyl)ethyl]sulfanyl]-4H-1,2,4-triazol-3-amine [Marino 2007]; N-(3,4-dimethoxyphenyl)-5-[[2-(2-methoxyphenyl)ethyl]sulfanyl]-4H-1,2,4-triazol-3-amine [Marino 2007]; N-(3,4-dimethoxyphenyl)-5-[[2-(2-methylphenyl)ethyl]sulfanyl]-4H-1,2,4-triazol-3-amine [Marino 2007]; N-(4-chlorophenyl)-5-[(3-methylbut-2-en-1-yl)sulfanyl]-4H-1,2,4-triazol-3-amine [Marino 2007]; N-(4-chlorophenyl)-5-[(cyclohexylmethyl)sulfanyl]-4H-1,2,4-triazol-3-amine [Marino 2007]; N-(4-chlorophenyl)-5-[(pyridin-2-ylmethyl)sulfanyl]-4H-1,2,4-triazol-3-amine [Marino 2007]; N-(4-chlorophenyl)-5-[(pyridin-4-ylmethyl)sulfanyl]-4H-1,2,4-triazol-3-amine [Marino 2007]; N-(4-chlorophenyl)-5-[[(2-methyl-1,3-thiazolidin-4-yl)methyl]sulfanyl]-4H-1,2,4-triazol-3-amine [Marino 2007]; N-(4-chlorophenyl)-5-[[(5-methylisoxazol-3-yl)methyl]sulfany]-4H-1,2,4-triazol-3-amine [Marino 2007]; N-(4-chlorophenyl)-5-[[2-(2-fluorophenyl)ethyl]sulfanyl]-4H-1,2,4-triazol-3-amine [Marino 2007]; N-(4-chlorophenyl)-5-[[2-(2-methoxyphenyl)ethyl]sulfanyl]-4H-1,2,4-triazol-3-amine [Marino 2007]; N-(4-chlorophenyl)-5-[[2-(2-methylphenyl)ethyl]sulfanyl]-4H-1,2,4-triazol-3-amine [Marino 2007]
Inhibitors (-) in Homo sapiens: N-(4-methoxyphenyl)-5-[(3-methylbut-2-en-1-yl)sulfanyl]-4H-1,2,4-triazol-3-amine [Marino 2007]; N-(4-methoxyphenyl)-5-[(pyridin-2-ylmethyl)sulfanyl]-4H-1,2,4-triazol-3-amine [Marino 2007]; N-(4-methoxyphenyl)-5-[(pyridin-4-ylmethyl)sulfanyl]-4H-1,2,4-triazol-3-amine [Marino 2007]; N-(4-methoxyphenyl)-5-[[(5-methylisoxazol-3-yl)methyl]sulfanyl]-4H-1,2,4-triazol-3-amine [Marino 2007]; N-(4-methoxyphenyl)-5-[[2-(2-methoxyphenyl)ethyl]sulfanyl]-4H-1,2,4-triazol-3-amine [Marino 2007]; N-(4-methylphenyl)-5-[(pyridin-2-ylmethyl)sulfanyl]-4H-1,2,4-triazol-3-amine [Marino 2007]; N-(4-methylphenyl)-5-[(pyridin-4-ylmethyl)sulfanyl]-4H-1,2,4-triazol-3-amine [Marino 2007]; N-(4-methylphenyl)-5-[(thiophen-2-ylmethyl)sulfanyl]-4H-1,2,4-triazol-3-amine [Marino 2007]; N-(4-methylphenyl)-5-[[(2-methyl-1,3-thiazolidin-4-yl)methyl]sulfanyl]-4H-1,2,4-triazol-3-amine [Marino 2007]; N-(4-methylphenyl)-5-[[2-(2-methylphenyl)ethyl]sulfanyl]-4H-1,2,4-triazol-3-amine [Marino 2007]; N-(5-[[(2-methyl-1,3-thiazolidin-4-yl)methyl]sulfanyl]-4H-1,2,4-triazol-3-yl)pyridin-3-amine [Marino 2007]; N-(5-[[(5-methylisoxazol-3-yl)methyl]sulfanyl]-4H-1,2,4-triazol-3-yl)pyridin-3-amine [Marino 2007]; N-biphenyl-2-yl-5-[(2-fluorobenzyl)sulfanyl]-4H-1,2,4-triazol-3-amine [Marino 2007]; N-biphenyl-2-yl-5-[(2-methoxybenzyl)sulfanyl]-4H-1,2,4-triazol-3-amine [Marino 2007]; N-biphenyl-2-yl-5-[(2-methylbenzyl)sulfanyl]-4H-1,2,4-triazol-3-amine [Marino 2007]; N-biphenyl-2-yl-5-[(3,4-difluorobenzyl)sulfanyl]-4H-1,2,4-triazol-3-amine [Marino 2007]; N-biphenyl-2-yl-5-[(3-methylbut-2-en-1-yl)sulfanyl]-4H-1,2,4-triazol-3-amine [Marino 2007]; N-biphenyl-2-yl-5-[(cyclohexylmethyl)sulfanyl]-4H-1,2,4-triazol-3-amine [Marino 2007]; N-biphenyl-2-yl-5-[(pyridin-4-ylmethyl)sulfanyl]-4H-1,2,4-triazol-3-amine [Marino 2007]; N-biphenyl-2-yl-5-[[(5-methylisoxazol-3-yl)methyl]sulfanyl]-4H-1,2,4-triazol-3-amine [Marino 2007]; N-phenyl-5-[(thiophen-2-ylmethyl)sulfanyl]-4H-1,2,4-triazol-3-amine [Marino 2007]; N-[4-(chloromethyl)phenyl]-5-[[2-(3,4-difluorophenyl)ethyl]sulfanyl]-4H-1,2,4-triazol-3-amine [Marino 2007]; N-[5-(benzylsulfanyl)-4H-1,2,4-triazol-3-yl]pyridin-3-amine [Marino 2007]; N-[5-[(2-fluorobenzyl)sulfanyl]-4H-1,2,4-triazol-3-yl]pyridin-3-amine [Marino 2007]; N-[5-[(2-methylbenzyl)sulfanyl]-4H-1,2,4-triazol-3-yl]pyridin-3-amine [Marino 2007]; N-[5-[(3,4-difluorobenzyl)sulfanyl]-4H-1,2,4-triazol-3-yl]pyridin-3-amine [Marino 2007]; N-[5-[(cyclohexylmethyl)sulfanyl]-4H-1,2,4-triazol-3-yl]pyridin-3-amine [Marino 2007]
Inhibitors (-) in Homo sapiens: N-[5-[(pyridin-2-ylmethyl)sulfanyl]-4H-1,2,4-triazol-3-yl]pyridin-3-amine [Marino 2007]; N-[5-[(pyridin-4-ylmethyl)sulfanyl]-4H-1,2,4-triazol-3-yl]pyridin-3-amine [Marino 2007]; PPI-2458 (potent selective inhibitor of MetAP2) [Marino 2007]; TNP-470 (potent selective inhibitor of MetAP2) [Marino 2007]; A-357300 [Tucker 2008]; A-800141 [Tucker 2008]; TNP-470 (irreversible inhibitor) [Tucker 2008]; N-(4,5-dihydro-1,3-thiazol-2-yl)-3-[(2,2-dimethylpropanoyl)amino]pyridine-2-carboxamide [Hu 2006b]; N-(4,5-dihydro-1,3-thiazol-2-yl)-3-[(3-phenylpropanoyl)amino]pyridine-2-carboxamide [Hu 2006b]; N-(4,5-dihydro-1,3-thiazol-2-yl)-3-[[(1E)-2-methylpropylidene]amino]pyridine-2-carboxamide [Hu 2006b]; tert-butyl [2-(4,5-dihydro-1,3-thiazol-2-ylcarbamoyl)pyridin-3-yl]carbamate [Hu 2006b]; fumagillin (higher affinity to MetAP2 than to MetAP1; lower affinity to MetAP1 than to MetAP2) [Addlagatta 2006]; ovalicin (higher affinity to MetAP2 than to MetAP1; lower affinity to MetAP1 than to MetAP2) [Addlagatta 2006]; [(1R)-1-carbamoyl-2-methyl-propyl]-carbamic acid-(3R,4S,5S,6R)-5-methoxy-4-[(2R,3R)-2-methyl-3-(3-methylbut-2-enyl)oxiranyl]-1-oxaspiro(2,5)oct-6-yl ester (PPI-2458, potent inhibitor) [Priest 2009]; A-357300 (potent MetAP2 inhibitor) [Warder 2008]; A-800141 (potent MetAP2 inhibitor) [Warder 2008]; fumagillin (potent MetAP2 inhibitor) [Warder 2008]; TNP-470 (potent MetAP2 inhibitor) [Warder 2008]; (2E,4E,6E,8E)-10-((3R,4S,5S,6R)-5-methoxy-4-((2R,3R)-2-methyl-3-(3-methylbut-2-enyl)oxiran-2-yl)-1-oxaspiro[2.5]octan-6-yloxy)-10-oxodeca-2,4,6,8-tetraenoic acid [Arico-Muendel 2009]; (3R,4S,5S,6R)-5-methoxy-4-((2R,3R)-2-methyl-3-(3-methylbut-2-enyl)oxiran-2-yl)-1-oxaspiro[2.5]octan-6-ol [Arico-Muendel 2009]; (3R,4S,5S,6R)-5-methoxy-4-((2R,3R)-2-methyl-3-(3-methylbut-2-enyl)oxiran-2-yl)-1-oxaspiro[2.5]octan-6-yl (2R)-3-methyl-1-(2-(1-methylpyrrolidin-2-yl)ethylamino)-1-oxobutan-2-ylcarbamate [Arico-Muendel 2009]; (3R,4S,5S,6R)-5-methoxy-4-((2R,3R)-2-methyl-3-(3-methylbut-2-enyl)oxiran-2-yl)-1-oxaspiro[2.5]octan-6-yl (R)-1-amino-3-methyl-1-oxobutan-2-yl carbamate (i.e. PPI-2458, advanced into phase I clinical studies in non-Hodgkin's lymphoma and solid cancers, overview) [Arico-Muendel 2009]; (3R,4S,5S,6R)-5-methoxy-4-((2R,3R)-2-methyl-3-(3-methylbut-2-enyl)oxiran-2-yl)-1-oxaspiro[2.5]octan-6-yl (R)-1-amino-3-methyl-1-oxobutan-2-ylcarbamate [Arico-Muendel 2009]; (3R,4S,5S,6R)-5-methoxy-4-((2R,3R)-2-methyl-3-(3-methylbut-2-enyl)oxiran-2-yl)-1-oxaspiro[2.5]octan-6-yl (R)-1-hydroxy-3-methylbutan-2-ylcarbamate [Arico-Muendel 2009]
Inhibitors (-) in Homo sapiens: (3R,4S,5S,6R)-5-methoxy-4-((2R,3R)-2-methyl-3-(3-methylbut-2-enyl)oxiran-2-yl)-1-oxaspiro[2.5]octan-6-yl (R)-3-methyl-1-(morpholinoamino)-1-oxobutan-2-ylcarbamate [Arico-Muendel 2009]; (3R,4S,5S,6R)-5-methoxy-4-((2R,3R)-2-methyl-3-(3-methylbut-2-enyl)oxiran-2-yl)-1-oxaspiro[2.5]octan-6-yl (R)-3-methyl-1-oxo-1-(2-(pyrrolidin-1-yl)ethylamino)butan-2-ylcarbamate [Arico-Muendel 2009]; (3R,4S,5S,6R)-5-methoxy-4-((2R,3R)-2-methyl-3-(3-methylbut-2-enyl)oxiran-2-yl)-1-oxaspiro[2.5]octan-6-yl 1-amino-2-methyl-1-oxopropan-2-ylcarbamate [Arico-Muendel 2009]; (3R,4S,5S,6R)-5-methoxy-4-((2R,3R)-2-methyl-3-(3-methylbut-2-enyl)oxiran-2-yl)-1-oxaspiro[2.5]octan-6-yl 1-carbamoylcyclopentylcarbamate [Arico-Muendel 2009]; (3R,4S,5S,6R)-5-methoxy-4-((2R,3R)-2-methyl-3-(3-methylbut-2-enyl)oxiran-2-yl)-1-oxaspiro[2.5]octan-6-yl 2-(1-methylpyrrolidin-2-yl)ethylcarbamate [Arico-Muendel 2009]; (3R,4S,5S,6R)-5-methoxy-4-((2R,3R)-2-methyl-3-(3-methylbut-2-enyl)oxiran-2-yl)-1-oxaspiro[2.5]octan-6-yl 2-(pyrrolidin-1-yl)ethylcarbamate [Arico-Muendel 2009]; (3R,4S,5S,6R)-5-methoxy-4-((2R,3R)-2-methyl-3-(3-methylbut-2-enyl)oxiran-2-yl)-1-oxaspiro[2.5]octan-6-yl isopropylcarbamate [Arico-Muendel 2009]; (3R,4S,5S,6R)-5-methoxy-4-((2R,3R)-2-methyl-3-(3-methylbut-2-enyl)oxiran-2-yl)-1-oxaspiro[2.5]octan-6-yl morpholinocarbamate [Arico-Muendel 2009]; (3R,4S,5S,6R)-5-methoxy-4-((2R,3R)-2-methyl-3-(3-methylbut-2-enyl)oxiran-2-yl)-1-oxaspiro[2.5]octan-6-yl tert-butylcarbamate [Arico-Muendel 2009]; (3R,5S,6R)-5-methoxy-4-[(3R)-2-methyl-3-(3-methylbut-2-en-1-yl)oxiran-2-yl]-1-oxaspiro[2.5]oct-6-yl (chloroacetyl)carbamate [Arico-Muendel 2009]; (R)-methyl 2-(((3R,4S,5S,6R)-5-methoxy-4-((2R,3R)-2-methyl-3-(3-methylbut-2-enyl)oxiran-2-yl)-1-oxaspiro[2.5]octan-6-yloxy)carbonylamino)-2-phenylacetate [Arico-Muendel 2009]; (R)-methyl 2-(((3R,4S,5S,6R)-5-methoxy-4-((2R,3R)-2-methyl-3-(3-methylbut-2-enyl)oxiran-2-yl)-1-oxaspiro[2.5]octan-6-yloxy)carbonylamino)-3-methylbutanoate [Arico-Muendel 2009]; (R)-methyl 2-(((3R,4S,5S,6R)-5-methoxy-4-((2R,3R)-2-methyl-3-(3-methylbut-2-enyl)oxiran-2-yl)-1-oxaspiro[2.5]octan-6-yloxy)carbonylamino)-4-methylpentanoate [Arico-Muendel 2009]; (S)-methyl 2-(((3R,4S,5S,6R)-5-methoxy-4-((2R,3R)-2-methyl-3-(3-methylbut-2-enyl)oxiran-2-yl)-1-oxaspiro[2.5]octan-6-yloxy)-carbonylamino)-3-methylbutanoate [Arico-Muendel 2009]; 1-(((3R,4S,5S,6R)-5-methoxy-4-((2R,3R)-2-methyl-3-(3-methylbut-2-enyl)oxiran-2-yl)-1-oxaspiro[2.5]octan-6-yloxy)carbonyl)-piperidine-4-carboxylic acid [Arico-Muendel 2009]

References:
[Sheppard 2006] Sheppard, G.S.; Wang, J.; Kawai, M.; Fidanze, S.D.; Bamaung, N.Y.; Erickson, S.A.; Barnes, D.M.; Tedrow, J.S.; Kolaczkowski, L.; Vasudevan, A.; Park, D.C.; Wang, G.T.; Sanders, W.J.; Mantei, R.A.; Palazzo, F.; Tucker-Garcia, L.; Lou, P.; Zhang, Q.; Park, C.H.; Kim, K.H.; Petros, A.; Olejniczak, E.; Nettesheim, D.; Hajduk, P.; Henkin, J.; Lesniewski, R.; Davidsen, S.K.; Bell, R.L. Discovery and optimization of anthranilic acid sulfonamides as inhibitors of methionine aminopeptidase-2: a structural basis for the reduction of albumin binding (2006), J. Med. Chem., 49, 3832-3849.
[Bernier 2004] Bernier, S.G.; Lazarus, D.D.; Clark, E.; Doyle, B.; Labenski, M.T.; Thompson, C.D.; Westlin, W.F.; Hannig, G. A methionine aminopeptidase-2 inhibitor, PPI-2458, for the treatment of rheumatoid arthritis (2004), Proc. Natl. Acad. Sci. USA, 101, 10768-10773.
[Hu 2007a] Hu, X.; Dang, Y.; Tenney, K.; Crews, P.; Tsai, C.W.; Sixt, K.M.; Cole, P.A.; Liu, J.O. Regulation of c-Src nonreceptor tyrosine kinase activity by bengamide A through inhibition of methionine aminopeptidases (2007), Chem. Biol., 14, 764-774.
[Kass 2007] Kass, D.; Bridges, R.S.; Borczuk, A.; Greenberg, S. Methionine aminopeptidase-2 as a selective target of myofibroblasts in pulmonary fibrosis (2007), Am. J. Respir. Cell Mol. Biol., 37, 193-201.
[Hu 2006a] Hu, X.; Addlagatta, A.; Matthews, B.W.; Liu, J.O. Identification of pyridinylpyrimidines as inhibitors of human methionine aminopeptidases (2006), Angew. Chem., 45, 3772-3775.
[Upadhya 2006] Upadhya, R.; Zhang, H.S.; Weiss, L.M. System for expression of microsporidian methionine amino peptidase type 2 (MetAP2) in the yeast Saccharomyces cerevisiae (2006), Antimicrob. Agents Chemother., 50, 3389-3395.
[Hu 2007b] Hu, X.V.; Chen, X.; Han, K.C.; Mildvan, A.S.; Liu, J.O. Kinetic and mutational studies of the number of interacting divalent cations required by bacterial and human methionine aminopeptidases (2007), Biochemistry, 46, 12833-12843.
[Kawai 2006] Kawai, M.; BaMaung, N.Y.; Fidanze, S.D.; Erickson, S.A.; Tedrow, J.S.; Sanders, W.J.; Vasudevan, A.; Park, C.; Hutchins, C.; Comess, K.M.; Kalvin, D.; Wang, J.; Zhang, Q.; Lou, P.; Tucker-Garcia, L.; Bouska, J.; Bell, R.L.; Lesniewski, R.; Henkin, J.; Sheppard, G.S. Development of sulfonamide compounds as potent methionine aminopeptidase type II inhibitors with antiproliferative properties (2006), Bioorg. Med. Chem. Lett., 16, 3574-3577.
[Haldar 2008] Haldar, M.K.; Scott, M.D.; Sule, N.; Srivastava, D.K.; Mallik, S. Synthesis of barbiturate-based methionine aminopeptidase-1 inhibitors (2008), Bioorg. Med. Chem. Lett., 18, 2373-2376.
[Hannig 2007b] Hannig, G. Team work in protein processing (2007), Chem. Biol., 14, 732-734.
[Lu 2006] Lu, J.; Chong, C.R.; Hu, X.; Liu, J.O. Fumarranol, a rearranged fumagillin analogue that inhibits angiogenesis in vivo (2006), J. Med. Chem., 49, 5645-5648.
[Marino 2007] Marino, J.P.; Fisher, P.W.; Hofmann, G.A.; Kirkpatrick, R.B.; Janson, C.A.; Johnson, R.K.; Ma, C.; Mattern, M.; Meek, T.D.; Ryan, M.D.; Schulz, C.; Smith, W.W.; Tew, D.G.; Tomazek, T.A.; Veber, D.F.; Xiong, W.C.; Yamamoto, Y.; Yamashita, K.; Yang, G.; Thompson, S.K. Highly potent inhibitors of methionine aminopeptidase-2 based on a 1,2,4-triazole pharmacophore (2007), J. Med. Chem., 50, 3777-3785.
[Tucker 2008] Tucker, L.A.; Zhang, Q.; Sheppard, G.S.; Lou, P.; Jiang, F.; McKeegan, E.; Lesniewski, R.; Davidsen, S.K.; Bell, R.L.; Wang, J. Ectopic expression of methionine aminopeptidase-2 causes cell transformation and stimulates proliferation (2008), Oncogene, 2008, 1-10.
[Hu 2006b] Hu, X.; Addlagatta, A.; Lu, J.; Matthews, B.W.; Liu, J.O. Elucidation of the function of type 1 human methionine aminopeptidase during cell cycle progression (2006), Proc. Natl. Acad. Sci. USA, 103, 18148-18153.
[Addlagatta 2006] Addlagatta, A.; Matthews, B.W. Structure of the angiogenesis inhibitor ovalicin bound to its noncognate target, human type 1 methionine aminopeptidase (2006), Protein Sci., 15, 1842-1848.
[Priest 2009] Priest, R.C.; Spaull, J.; Buckton, J.; Grimley, R.L.; Sims, M.; Binks, M.; Malhotra, R. Immunomodulatory activity of a methionine aminopeptidase-2 inhibitor on B cell differentiation (2009), Clin. Exp. Immunol., 155, 514-522.
[Warder 2008] Warder, S.E.; Tucker, L.A.; McLoughlin, S.M.; Strelitzer, T.J.; Meuth, J.L.; Zhang, Q.; Sheppard, G.S.; Richardson, P.L.; Lesniewski, R.; Davidsen, S.K.; Bell, R.L.; Rogers, J.C.; Wang, J. Discovery, identification, and characterization of candidate pharmacodynamic markers of methionine aminopeptidase-2 inhibition (2008), J. Proteome Res., 7, 4807-4820.
[Arico-Muendel 2009] Arico-Muendel, C.C.; Benjamin, D.R.; Caiazzo, T.M.; Centrella, P.A.; Contonio, B.D.; Cook, C.M.; Doyle, E.G.; Hannig, G.; Labenski, M.T.; Searle, L.L.; Lind, K.; Morgan, B.A.; Olson, G.; Paradise, C.L.; Self, C.; Skinner, S.R.; Sluboski, B.; Svendsen, J.L.; Thompson, C.D.; Westlin, W.; White, K.F. Carbamate analogues of fumagillin as potent, targeted inhibitors of methionine aminopeptidase-2 (2009), J. Med. Chem., 52, 8047-8056.
[Xiao 2010] Xiao, Q.; Zhang, F.; Nacev, B.A.; Liu, J.O.; Pei, D. Protein N-terminal processing: substrate specificity of Escherichia coli and human methionine aminopeptidases (2010), Biochemistry, 49, 5588-5599.
[Hou 2011] Hou, Y.P.; Sun, J.; Pang, Z.H.; Lv, P.C.; Li, D.D.; Yan, L.; Zhang, H.J.; Zheng, E.X.; Zhao, J.; Zhu, H.L. Synthesis and antitumor activity of 1,2,4-triazoles having 1,4-benzodioxan fragment as a novel class of potent methionine aminopeptidase type II inhibitors (2011), Bioorg. Med. Chem., 19, 5948-5954.